The Hfq RNA Chaparone Protein (Hfq) Family (TC 9.B.468)
=======================================================

Transporter Classification Database family. Class 9: Incompletely Characterized Transport Systems; subclass 9.B: Putative transport proteins. 1 transport systems.

9.B.468.1.1  The Hfq RNA chaparone protein of 102 aas. It influences persistence formation in bacteria and multidrug resistance (Bloch et al. 2025). Since fluoroquinolones use both protein- and lipid-mediated pathways to cross the outer membrane, Hfq probably influences both processes as its absence causes more effective accumulation of the antibiotic ciprofloxacin in Escherichia coli cells, irrespective of the presence or absence of the AcrB efflux pump (Turbant et al. 2025).
Example: Hfq of E. coli
Substrates: (ribonucleotide)n+m
Protein: P0a6x3